Lens morphogenesis in camera-type eye enabled by htr1fa and htr1fb Drer
GO-CAM causal activity model. Organism: Danio rerio.

Activities:
1. activity of htr1fa [PMID 33418061]
   is causally upstream of or within lens morphogenesis in camera-type eye [PMID 33418061]
2. activity of htr1fb [PMID 33418061]
   is causally upstream of or within lens morphogenesis in camera-type eye [PMID 33418061]
Other statements:
- htr1fa
- htr1fb
- lens morphogenesis in camera-type eye
- molecular_function

Gene products: htr1fa, htr1fb